Arid5a translocation and association with adipogenesis and obesity
Arid5a Regulation and the Roles of Arid5a in the Inflammatory Response and Disease. Kishan Kumar Nyati, et al. Front Immunol. 2019;10:2790. PMC6906145, Figure 3

Arid5a translocation and association with adipogenesis and obesity. (A) In the resting stage, Arid5a usually resides in the nucleus. Arid5a is imported via an importin-α/β1 pathway. UPF1 shuttles between the nucleus and the cytoplasm. During inflammation, toll-like receptor 4 signaling is activated by lipopolysaccharide, and Il-6 expression is induced by NF-κB. Arid5a interacts with the Il-6 mRNA, and Arid5a is subsequently exported to the cytoplasm via the CRM1 pathway with UPF1. (B) Arid5a and Ppar-γ2 in adipogenic homeostasis. Cebp activates Ppar-γ2, and both are involved in adipogenesis. Immune cells, such as macrophages and T cells, infiltrate adipose tissues and provide a framework to regulate energy homeostasis. In adipose tissue, these cells secrete cytokines, such as IL-6 and IL-17, which induce Arid5a. Arid5a further represses Ppar-γ2 transcription in fibroblasts, thereby inhibiting adipocyte development and inhibiting adipogenesis and obesity.
